One subsystem of Ankrah2021 - Genome scale metabolic model of Drosophila gut microbe Lactobacillus plantarum (BioModels MODEL2002040006), a genome-scale metabolic model of Lactiplantibacillus plantarum: 7 reactions and 9 genes.

1. Nucleoside-diphosphate kinase (ATP:dCDP), EC 2.7.4.6
   ADP + dCTP <=> ATP + dCDP  (cytoplasm)
   Genes: LpDm1_2201

2. Ribonucleoside-diphosphate reductase (UDP), EC 1.17.4.1
   Reduced thioredoxin + UDP => dUDP + H2O + Oxidized thioredoxin  (cytoplasm)
   Genes: LpDm1_0825 and LpDm1_0826 and LpDm1_0654

3. Nucleoside-diphosphate kinase (ATP:dUDP), EC 2.7.4.6
   ATP + dUDP <=> ADP + dUTP  (cytoplasm)
   Genes: LpDm1_2201

4. DUTP diphosphatase, EC 3.6.1.23
   dUTP + H2O => dUMP + H+ + Diphosphate  (cytoplasm)
   Genes: LpDm1_0849 or LpDm1_2033

5. Thymidylate synthase, EC 2.1.1.45
   dUMP + 5,10-Methylenetetrahydrofolate => 7,8-Dihydrofolate + dTMP  (cytoplasm)
   Genes: LpDm1_2674

6. DTMP kinase, EC 2.7.4.9
   ATP + dTMP <=> ADP + dTDP  (cytoplasm)
   Genes: LpDm1_0817 or LpDm1_1768

7. Nucleoside-diphosphate kinase (ATP:dTDP), EC 2.7.4.6
   ATP + dTDP <=> ADP + dTTP  (cytoplasm)
   Genes: LpDm1_2201

Genes: LpDm1_2201, LpDm1_0817, LpDm1_1768, LpDm1_0825, LpDm1_0826, LpDm1_0654, LpDm1_0849, LpDm1_2033, LpDm1_2674

Subsystem: Pyrimidine metabolism (deoxyribonucleotide de novo biosynthesis)